Reaction: Reduced acceptor + sulfur = hydrogen sulfide + Acceptor
Not balanced or not checked.
Compounds:
- Reduced acceptor (MNXM1102419; keggC:C00030)
- sulfur (MNXM1107418; chebi:26833), S, charge 0, SMILES S
- hydrogen sulfide (MNXM1366460; chebi:29919), HS, charge -1, SMILES [H][S-]
- Acceptor (MNXM8975; keggC:C00028)

The same reaction in each source database:
- KEGG: Sulfur + Reduced acceptor <=> Hydrogen sulfide + Acceptor

Names: donor:sulfur oxidoreductase

Source identifiers: KEGG R03533
MetaNetX MNXR108234
